COQ5: pathway-derived functional interactions
Reactome functional interaction network. Organism: Homo sapiens.

COQ5 is acted on by [activation, same complex] COQ6, COQ7, COQ9.
COQ5 is acted on by [activation] COQ8A, COQ8B.
COQ5 is functionally linked, without direction, to [same complex] COQ3, COQ4.